Murein Biosynthesis/Recycling in Synechococcus elongatus PCC 7942
Subsystem of iJB785, a genome-scale metabolic model of Synechococcus elongatus PCC 7942. It holds 59 reactions and 39 genes.

1. Glucosamine-1-phosphate N-acetyltransferase, EC 2.3.1.4, 2.3.1.157
   Acetyl-CoA + D-Glucosamine 1-phosphate -> N-Acetyl-D-glucosamine 1-phosphate + Coenzyme A + H+  (cytosol)
   Genes: SYNPCC7942_RS01465

2. UDP-N-acetylglucosamine diphosphorylase, EC 2.7.7.23
   N-Acetyl-D-glucosamine 1-phosphate + H+ + UTP -> Diphosphate + UDP-N-acetyl-D-glucosamine  (cytosol)
   Genes: SYNPCC7942_RS01465

3. UDP-N-acetylglucosamine 1-carboxyvinyltransferase, EC 2.5.1.7
   Phosphoenolpyruvate + UDP-N-acetyl-D-glucosamine -> Phosphate + UDP-N-acetyl-3-O-(1-carboxyvinyl)-D-glucosamine  (cytosol)
   Genes: SYNPCC7942_RS03670

4. UDP-N-acetylenolpyruvoylglucosamine reductase, EC 1.3.1.98
   H+ + Nicotinamide adenine dinucleotide phosphate - reduced + UDP-N-acetyl-3-O-(1-carboxyvinyl)-D-glucosamine <-> Nicotinamide adenine dinucleotide phosphate + UDP-N-acetylmuramate  (cytosol)
   Genes: SYNPCC7942_RS08855

5. UDP-N-acetylmuramoyl-L-alanine synthetase, EC 6.3.2.8
   L-Alanine + ATP + UDP-N-acetylmuramate -> ADP + H+ + Phosphate + UDP-N-acetylmuramoyl-L-alanine  (cytosol)
   Genes: SYNPCC7942_RS08860

6. UDP-N-acetylmuramoyl-L-alanyl-D-glutamate synthetase, EC 6.3.2.9
   ATP + D-Glutamate + UDP-N-acetylmuramoyl-L-alanine -> ADP + H+ + Phosphate + UDP-N-acetylmuramoyl-L-alanyl-D-glutamate  (cytosol)
   Genes: SYNPCC7942_RS08500

7. UDP-N-acetylmuramoyl-L-alanyl-D-glutamyl-meso-2,6-diaminopimelate synthetase, EC 6.3.2.13
   Meso-2,6-Diaminoheptanedioate + ATP + UDP-N-acetylmuramoyl-L-alanyl-D-glutamate -> ADP + H+ + Phosphate + UDP-N-acetylmuramoyl-L-alanyl-D-gamma-glutamyl-meso-2,6-diaminopimelate  (cytosol)
   Genes: SYNPCC7942_RS07585

8. UDP-N-acetylmuramoyl-L-alanyl-D-glutamyl-meso-2,6-diaminopimeloyl-D-alanyl-D-alanine synthetase, EC 6.3.2.10
   D-Alanyl-D-alanine + ATP + UDP-N-acetylmuramoyl-L-alanyl-D-gamma-glutamyl-meso-2,6-diaminopimelate -> ADP + H+ + Phosphate + UDP-N-acetylmuramoyl-L-alanyl-D-glutamyl-meso-2,6-diaminopimeloyl-D-alanyl-D-alanine  (cytosol)
   Genes: SYNPCC7942_RS09340

9. Phospho-N-acetylmuramoyl-pentapeptide-transferase (meso-2,6-diaminopimelate), EC 2.7.8.13
   Undecaprenyl phosphate + UDP-N-acetylmuramoyl-L-alanyl-D-glutamyl-meso-2,6-diaminopimeloyl-D-alanyl-D-alanine -> Undecaprenyl-diphospho-N-acetylmuramoyl-L-alanyl-D-glutamyl-meso-2,6-diaminopimeloyl-D-alanyl-D-alanine + UMP  (cytosol)
   Genes: SYNPCC7942_RS00770

10. UDP-N-acetylglucosamine-N-acetylmuramyl-(pentapeptide)pyrophosphoryl-undecaprenol N-acetylglucosamine transferase, EC 2.4.1.227
   UDP-N-acetyl-D-glucosamine + Undecaprenyl-diphospho-N-acetylmuramoyl-L-alanyl-D-glutamyl-meso-2,6-diaminopimeloyl-D-alanyl-D-alanine -> H+ + Undecaprenyl-diphospho-N-acetylmuramoyl-(N-acetylglucosamine)-L-ala-D-glu-meso-2,6-diaminopimeloyl-D-ala-D-ala + UDP  (cytosol)
   Genes: SYNPCC7942_RS11755

11. Murein polymerizing transglycosylase
   2 Undecaprenyl-diphospho-N-acetylmuramoyl-(N-acetylglucosamine)-L-ala-D-glu-meso-2,6-diaminopimeloyl-D-ala-D-ala [cytosol] -> 2 H+ [cytosol] + Two linked disacharide pentapeptide murein units (uncrosslinked, middle of chain) [periplasm] + 2 Undecaprenyl diphosphate [cytosol]
   Genes: SYNPCC7942_RS10355 and SYNPCC7942_RS10140

12. Murein L,D-carboxypeptidase (murein5p5p) (periplasm), EC 3.4.17.13
   H2O + Two linked disacharide pentapeptide murein units (uncrosslinked, middle of chain) -> D-Alanyl-D-alanine + Two linked disacharide pentapeptide and tripeptide murein units (uncrosslinked, middle of chain)  (periplasm)

13. Murein D,D-carboxypeptidase (murein5p3p) (periplasm), EC 3.4.16.4
   H2O + Two linked disacharide pentapeptide and tripeptide murein units (uncrosslinked, middle of chain) -> D-Alanine + Two linked disacharide tetrapeptide and tripeptide murein units (uncrosslinked, middle of chain)  (periplasm)
   Genes: SYNPCC7942_RS08520 or SYNPCC7942_RS09815

14. Murein L,D-carboxypeptidase (murein4p3p) (periplasm), EC 3.4.17.13
   H2O + Two linked disacharide tetrapeptide and tripeptide murein units (uncrosslinked, middle of chain) -> D-Alanine + Two linked disacharide tripeptide murein units (uncrosslinked, middle of chain)  (periplasm)

15. Murein lytic transglycosylase (murein3p3p) (periplasm)
   Two linked disacharide tripeptide murein units (uncrosslinked, middle of chain) -> 2 N-Acetyl-D-glucosamine(anhydrous)N-Acetylmuramyl-tripeptide  (periplasm)
   Genes: SYNPCC7942_RS02000

16. N-Acetyl-D-glucosamine(anhydrous)N-Acetylmuramyl-tripeptide amidase (periplasm)
   N-Acetyl-D-glucosamine(anhydrous)N-Acetylmuramyl-tripeptide + H2O -> L-alanine-D-glutamate-meso-2,6-diaminoheptanedioate + N-Acetyl-D-glucosamine(anhydrous)N-Acetylmuramic acid  (periplasm)
   Genes: SYNPCC7942_RS10825

17. GlcNAc-anhMurNAc transport in via proton symport (periplasm)
   N-Acetyl-D-glucosamine(anhydrous)N-Acetylmuramic acid [periplasm] + H+ [periplasm] -> N-Acetyl-D-glucosamine(anhydrous)N-Acetylmuramic acid [cytosol] + H+ [cytosol]

18. N-Acetyl-D-glucosamine(anhydrous)N-Acetylmuramyl beta -1,4-N-acetylglucosaminidase
   N-Acetyl-D-glucosamine(anhydrous)N-Acetylmuramic acid + H2O -> N-Acetyl-D-glucosamine + 1,6-anhydrous-N-Acetylmuramate  (cytosol)
   Genes: SYNPCC7942_RS01800

19. Murein lytic transglycosylase (murein4p3p) (periplasm)
   Two linked disacharide tetrapeptide and tripeptide murein units (uncrosslinked, middle of chain) -> N-Acetyl-D-glucosamine(anhydrous)N-Acetylmuramyl-tripeptide + N-Acetyl-D-glucosamine(anhydrous)N-Acetylmuramyl-tetrapeptide  (periplasm)
   Genes: SYNPCC7942_RS02000

20. N-Acetyl-D-glucosamine(anhydrous)N-Acetylmuramyl-tetrapeptide amidase (periplasm)
   N-Acetyl-D-glucosamine(anhydrous)N-Acetylmuramyl-tetrapeptide + H2O -> L-alanine-D-glutamate-meso-2,6-diaminoheptanedioate-D-alanine + N-Acetyl-D-glucosamine(anhydrous)N-Acetylmuramic acid  (periplasm)
   Genes: SYNPCC7942_RS10825

21. Tetrapeptide (LalaDgluMdapDala) transport via ABC system (periplasm)
   L-alanine-D-glutamate-meso-2,6-diaminoheptanedioate-D-alanine [periplasm] + ATP [cytosol] + H2O [cytosol] -> L-alanine-D-glutamate-meso-2,6-diaminoheptanedioate-D-alanine [cytosol] + ADP [cytosol] + H+ [cytosol] + Phosphate [cytosol]
   Genes: SYNPCC7942_RS11355 and SYNPCC7942_RS04250 and SYNPCC7942_RS05995 and SYNPCC7942_RS02275 and SYNPCC7942_RS04245 and SYNPCC7942_RS06675

22. UDP-N-acetylmuramate:L-alanyl-gamma-D-glutamyl-meso-diaminopimelate-D-alanine ligase
   L-alanine-D-glutamate-meso-2,6-diaminoheptanedioate-D-alanine + ATP + UDP-N-acetylmuramate -> ADP + H+ + Phosphate + UDP-N-acetylmuramoyl-L-alanyl-D-gamma-glutamyl-meso-2,6-diaminopimelate-D-alanine  (cytosol)
   Genes: SYNPCC7942_RS08860

23. UDP-N-acetylmuramoyl-L-alanyl-D-gamma-glutamyl-meso-2,6-diaminopimelate-D-alanine L,D-carboxypeptidase
   H2O + UDP-N-acetylmuramoyl-L-alanyl-D-gamma-glutamyl-meso-2,6-diaminopimelate-D-alanine -> D-Alanine + UDP-N-acetylmuramoyl-L-alanyl-D-gamma-glutamyl-meso-2,6-diaminopimelate  (cytosol)
   Genes: SYNPCC7942_RS09960

24. D-alanine-D-alanine ligase (reversible), EC 6.3.2.4
   2 D-Alanine + ATP -> ADP + D-Alanyl-D-alanine + H+ + Phosphate  (cytosol)
   Genes: SYNPCC7942_RS12070

25. D-alanine-D-alanine dipeptidase, EC 3.4.13.22
   D-Alanyl-D-alanine + H2O -> 2 D-Alanine  (cytosol)
   Genes: SYNPCC7942_RS02205

26. Alanine racemase, EC 5.1.1.1
   L-Alanine <-> D-Alanine  (cytosol)
   Genes: SYNPCC7942_RS11185

27. Tetrapeptide L,D-carboxypeptidase
   L-alanine-D-glutamate-meso-2,6-diaminoheptanedioate-D-alanine + H2O -> L-alanine-D-glutamate-meso-2,6-diaminoheptanedioate + D-Alanine  (cytosol)
   Genes: SYNPCC7942_RS09960

28. UDP-N-acetylmuramate:L-alanyl-gamma-D-glutamyl-meso-diaminopimelate ligase
   L-alanine-D-glutamate-meso-2,6-diaminoheptanedioate + ATP + UDP-N-acetylmuramate -> ADP + H+ + Phosphate + UDP-N-acetylmuramoyl-L-alanyl-D-gamma-glutamyl-meso-2,6-diaminopimelate  (cytosol)
   Genes: SYNPCC7942_RS08860

29. L-alanyl-gamma-D-glutamyl-meso-diaminopimelate hydrolase
   L-alanine-D-glutamate-meso-2,6-diaminoheptanedioate + H2O -> Meso-2,6-Diaminoheptanedioate + L-alanine-D-glutamate  (cytosol)
   Genes: SYNPCC7942_RS08075

30. L-alanyl-gamma-glutamate epimerase, EC 5.1.1.20
   L-alanine-D-glutamate <-> L-alanine-L-glutamate  (cytosol)
   Genes: SYNPCC7942_RS12060

31. L-alanyl-gamma-L-glutamate peptidase, EC 3.4.13.18
   L-alanine-L-glutamate + H2O -> L-Alanine + L-Glutamate  (cytosol)
   Genes: None [Synpcc7942_1971]

32. Glutamine-fructose-6-phosphate transaminase, EC 2.6.1.16
   D-Fructose 6-phosphate + L-Glutamine <-> D-Glucosamine 6-phosphate + L-Glutamate  (cytosol)
   Genes: SYNPCC7942_RS02715

33. Phosphoglucosamine mutase, EC 5.4.2.10
   D-Glucosamine 1-phosphate <-> D-Glucosamine 6-phosphate  (cytosol)
   Genes: SYNPCC7942_RS10815

34. Glucosamine-6-phosphate deaminase, EC 3.5.99.6
   D-Glucosamine 6-phosphate + H2O -> D-Fructose 6-phosphate + Ammonium  (cytosol)
   Genes: SYNPCC7942_RS05655

35. Glutamate racemase, EC 5.1.1.3
   D-Glutamate <-> L-Glutamate  (cytosol)
   Genes: SYNPCC7942_RS11995

36. Murein polymerizing transglycosylase 2 (three linked units)
   Two linked disacharide pentapeptide murein units (uncrosslinked, middle of chain) [periplasm] + Undecaprenyl-diphospho-N-acetylmuramoyl-(N-acetylglucosamine)-L-ala-D-glu-meso-2,6-diaminopimeloyl-D-ala-D-ala [cytosol] -> H+ [cytosol] + Three linked disacharide pentapeptide murein units (uncrosslinked, middle of chain) [periplasm] + Undecaprenyl diphosphate [cytosol]
   Genes: SYNPCC7942_RS10355 and SYNPCC7942_RS10140

37. Murein crosslinking transpeptidase 1A:(A2pm->D-ala) (periplasm)
   Three linked disacharide pentapeptide murein units (uncrosslinked, middle of chain) -> 2 D-Alanine + Three disacharide linked murein units (pentapeptide crosslinked tetrapeptide (A2pm->D-ala) tetrapeptide corsslinked tetrapeptide (A2pm->D-ala)) (middle of chain)  (periplasm)
   Genes: SYNPCC7942_RS02455 or SYNPCC7942_RS02950

38. Murein D,D-carboxypeptidase (murein5px4px4p) (periplasm), EC 3.4.16.4
   H2O + Three disacharide linked murein units (pentapeptide crosslinked tetrapeptide (A2pm->D-ala) tetrapeptide corsslinked tetrapeptide (A2pm->D-ala)) (middle of chain) -> D-Alanine + Three disacharide linked murein units (tetrapeptide crosslinked tetrapeptide (A2pm->D-ala) & tetrapeptide corsslinked tetrapeptide (A2pm->D-ala)) (middle of chain)  (periplasm)
   Genes: SYNPCC7942_RS08520 or SYNPCC7942_RS09815

39. Murein D,D-endopeptidase (murein4px4px4p) (periplasm)
   H2O + Three disacharide linked murein units (tetrapeptide crosslinked tetrapeptide (A2pm->D-ala) & tetrapeptide corsslinked tetrapeptide (A2pm->D-ala)) (middle of chain) -> Three disacharide linked murein units (tetrapeptide crosslinked tetrapeptide (A2pm->D-ala), one uncrosslinked tetrapaptide) (middle of chain)  (periplasm)
   Genes: SYNPCC7942_RS00700 or SYNPCC7942_RS01755 or SYNPCC7942_RS09815

40. Murein lytic transglycosylase (murein4px4p4p) (periplasm)
   Three disacharide linked murein units (tetrapeptide crosslinked tetrapeptide (A2pm->D-ala), one uncrosslinked tetrapaptide) (middle of chain) -> N-Acetyl-D-glucosamine(anhydrous)N-Acetylmuramyl-tetrapeptide + Two disacharide linked murein units, tetrapeptide corsslinked tetrapeptide (A2pm->D-ala) (middle of chain)  (periplasm)
   Genes: SYNPCC7942_RS02000

41. Murein D,D-endopeptidase (murein4px4p) (periplasm)
   H2O + Two disacharide linked murein units, tetrapeptide corsslinked tetrapeptide (A2pm->D-ala) (middle of chain) -> Two linked disacharide tetrapeptide murein units (uncrosslinked, middle of chain)  (periplasm)
   Genes: SYNPCC7942_RS00700 or SYNPCC7942_RS01755 or SYNPCC7942_RS09815

42. Murein L,D-carboxypeptidase (murein4p4p) (periplasm), EC 3.4.17.13
   H2O + Two linked disacharide tetrapeptide murein units (uncrosslinked, middle of chain) -> D-Alanine + Two linked disacharide tetrapeptide and tripeptide murein units (uncrosslinked, middle of chain)  (periplasm)

43. Murein lytic transglycosylase (murein4p4p) (periplasm)
   Two linked disacharide tetrapeptide murein units (uncrosslinked, middle of chain) -> 2 N-Acetyl-D-glucosamine(anhydrous)N-Acetylmuramyl-tetrapeptide  (periplasm)
   Genes: SYNPCC7942_RS02000

44. Undecaprenyl-diphosphatase
   H2O + Undecaprenyl diphosphate -> H+ + Phosphate + Undecaprenyl phosphate  (cytosol)
   Genes: SYNPCC7942_RS09980

45. Murein crosslinking transpeptidase 1A:(A2pm->D-ala) (periplasm)
   Two linked disacharide pentapeptide murein units (uncrosslinked, middle of chain) -> D-Alanine + Two disacharide linked murein units, pentapeptide crosslinked tetrapeptide (A2pm->D-ala) (middle of chain)  (periplasm)
   Genes: SYNPCC7942_RS02455 or SYNPCC7942_RS02950

46. Murein L,D-carboxypeptidase (murein5px4p) (periplasm), EC 3.4.17.13
   H2O + Two disacharide linked murein units, pentapeptide crosslinked tetrapeptide (A2pm->D-ala) (middle of chain) -> D-Alanyl-D-alanine + Two disacharide linked murein units, tripeptide crosslinked tetrapeptide (A2pm->D-ala) (middle of chain)  (periplasm)

47. Murein D,D-endopeptidase (murein3px4p) (periplasm)
   H2O + Two disacharide linked murein units, tripeptide crosslinked tetrapeptide (A2pm->D-ala) (middle of chain) -> Two linked disacharide tetrapeptide and tripeptide murein units (uncrosslinked, middle of chain)  (periplasm)
   Genes: SYNPCC7942_RS00700 or SYNPCC7942_RS01755 or SYNPCC7942_RS09815

48. Murein D,D-carboxypeptidase (murein5px4p) (periplasm), EC 3.4.16.4
   H2O + Two disacharide linked murein units, pentapeptide crosslinked tetrapeptide (A2pm->D-ala) (middle of chain) -> D-Alanine + Two disacharide linked murein units, tetrapeptide corsslinked tetrapeptide (A2pm->D-ala) (middle of chain)  (periplasm)
   Genes: SYNPCC7942_RS08520 or SYNPCC7942_RS09815

49. Murein D,D-endopeptidase (murein5px4p) (periplasm)
   H2O + Two disacharide linked murein units, pentapeptide crosslinked tetrapeptide (A2pm->D-ala) (middle of chain) -> Two linked disacharide pentapeptide and tetrapeptide murein units (uncrosslinked, middle of chain)  (periplasm)
   Genes: SYNPCC7942_RS00700 or SYNPCC7942_RS01755 or SYNPCC7942_RS09815

50. Murein D,D-carboxypeptidase (murein5p4p) (periplasm), EC 3.4.16.4
   H2O + Two linked disacharide pentapeptide and tetrapeptide murein units (uncrosslinked, middle of chain) -> D-Alanine + Two linked disacharide tetrapeptide murein units (uncrosslinked, middle of chain)  (periplasm)
   Genes: SYNPCC7942_RS08520 or SYNPCC7942_RS09815

51. Murein crosslinking transpeptidase 1B:(A2pm->A2pm) (periplasm)
   Two linked disacharide pentapeptide murein units (uncrosslinked, middle of chain) -> D-Alanyl-D-alanine + Two disacharide linked murein units, pentapeptide corsslinked tripeptide (A2pm->A2pm) (middle of chain)  (periplasm)
   Genes: SYNPCC7942_RS02455 or SYNPCC7942_RS02950

52. Murein D,D-carboxypeptidase (murein5p5p) (periplasm), EC 3.4.16.4
   H2O + Two linked disacharide pentapeptide murein units (uncrosslinked, middle of chain) -> D-Alanine + Two linked disacharide pentapeptide and tetrapeptide murein units (uncrosslinked, middle of chain)  (periplasm)
   Genes: SYNPCC7942_RS08520 or SYNPCC7942_RS09815

53. N-Acetyl-D-glucosamine(anhydrous)N-Acetylmuramyl-tetrapeptide amidase
   N-Acetyl-D-glucosamine(anhydrous)N-Acetylmuramyl-tetrapeptide + H2O -> L-alanine-D-glutamate-meso-2,6-diaminoheptanedioate-D-alanine + N-Acetyl-D-glucosamine(anhydrous)N-Acetylmuramic acid  (cytosol)
   Genes: SYNPCC7942_RS11990

54. N-Acetyl-D-glucosamine(anhydrous)N-Acetylmuramyl-tetrapeptide L,D-carboxypeptidase
   N-Acetyl-D-glucosamine(anhydrous)N-Acetylmuramyl-tetrapeptide + H2O -> D-Alanine + N-Acetyl-D-glucosamine(anhydrous)N-Acetylmuramyl-tripeptide  (cytosol)
   Genes: SYNPCC7942_RS09960

55. N-Acetyl-D-glucosamine(anhydrous)N-Acetylmuramyl-tripeptide beta -1,4-N-acetylglucosaminidase
   N-Acetyl-D-glucosamine(anhydrous)N-Acetylmuramyl-tripeptide + H2O -> N-Acetyl-D-glucosamine + 1,6-anhydrous-N-Acetylmuramyl-tripeptide  (cytosol)
   Genes: SYNPCC7942_RS01800

56. Anhydrous-N-Acetylmuramyl-tripeptide amidase
   1,6-anhydrous-N-Acetylmuramyl-tripeptide + H2O -> L-alanine-D-glutamate-meso-2,6-diaminoheptanedioate + 1,6-anhydrous-N-Acetylmuramate  (cytosol)
   Genes: SYNPCC7942_RS11990

57. N-Acetyl-D-glucosamine(anhydrous)N-Acetylmuramyl-tetrapeptide beta -1,4-N-acetylglucosaminidase
   N-Acetyl-D-glucosamine(anhydrous)N-Acetylmuramyl-tetrapeptide + H2O -> N-Acetyl-D-glucosamine + 1,6-anhydrous-N-Acetylmuramyl-tetrapeptide  (cytosol)
   Genes: SYNPCC7942_RS01800

58. Anhydrous-N-Acetylmuramyl-tetrapeptide amidase
   1,6-anhydrous-N-Acetylmuramyl-tetrapeptide + H2O -> L-alanine-D-glutamate-meso-2,6-diaminoheptanedioate-D-alanine + 1,6-anhydrous-N-Acetylmuramate  (cytosol)
   Genes: SYNPCC7942_RS11990

59. Anhydrous-N-Acetylmuramyl-tetrapeptide L,D-carboxypeptidase
   1,6-anhydrous-N-Acetylmuramyl-tetrapeptide + H2O -> D-Alanine + 1,6-anhydrous-N-Acetylmuramyl-tripeptide  (cytosol)
   Genes: SYNPCC7942_RS09960

Genes: SYNPCC7942_RS01465, SYNPCC7942_RS08500, SYNPCC7942_RS08855, SYNPCC7942_RS12070, SYNPCC7942_RS02715, SYNPCC7942_RS08860, SYNPCC7942_RS03670, SYNPCC7942_RS10815, SYNPCC7942_RS07585, SYNPCC7942_RS05655, SYNPCC7942_RS11995, SYNPCC7942_RS11185, SYNPCC7942_RS09340, None, SYNPCC7942_RS10355, SYNPCC7942_RS10140, SYNPCC7942_RS11755, SYNPCC7942_RS00770, SYNPCC7942_RS08520, SYNPCC7942_RS09815, SYNPCC7942_RS09980, SYNPCC7942_RS02000, SYNPCC7942_RS11990, SYNPCC7942_RS10825, SYNPCC7942_RS09960, SYNPCC7942_RS01800, SYNPCC7942_RS08075, SYNPCC7942_RS12060, SYNPCC7942_RS11355, SYNPCC7942_RS04250, SYNPCC7942_RS05995, SYNPCC7942_RS02275, SYNPCC7942_RS04245, SYNPCC7942_RS06675, SYNPCC7942_RS02205, SYNPCC7942_RS02455, SYNPCC7942_RS02950, SYNPCC7942_RS00700, SYNPCC7942_RS01755